Pathway figure: Type I interferon signaling and type I interferonopathies as currently assigned
Paper: Type I interferon–mediated monogenic autoinflammation: The type I interferonopathies, a conceptual overview. Mathieu P. Rodero, et al. J Exp Med. 2016 Nov 14;213(12):2527-2538. PMC5110029, Figure 1
Candidate Homo sapiens genes, from OCR of the figure and alias matching: POLA1, RNASEH2A, RNASEH2B, RNASEH2C, TREX1, CGAS, MAVS, SAMHD1, USP18, ISG15, IRF3, PSMB4, STAT2, STAT1, PSMB8, IRF9, PSMA3, ACP5, TYK2, IFNAR1, IFNAR2, JAK1

Caption: Type I interferon signaling and type I interferonopathies as currently assigned. Diseases considered as monogenic interferonopathies are represented by blue boxes. This schema alludes to at least seven possible cellular mechanisms resulting in sustained activation of interferon signaling caused by the following: (1) loss-of-function mutations leading to increased cytosolic DNA (TREX1 [] and SAMHD1 [; ]) or RNA/DNA hybrid (RNASEH2A, RNASEH2B and RNASEH2C, POLA1) sensing (; ; ); (2) loss-of-function mutations leading to a defect in RNA editing and abnormal sensing of self–nucleic acid RNA species in the cytosol (ADAR1 [; ]); (3) gain-of-function mutations leading to constitutive activation of cytosolic interferon signaling pathways/increased sensitivity to cytosolic nucleic acid ligands (MDA5 [], RIG-I [], and STING []); (4) loss-of-function mutations leading to aberrant RNA signaling via MAVS caused by a disturbance of the unfolded protein response (SKIV2L []); (5) loss-of-function mutations in molecules responsible for limiting interferon receptor (IFNAR1/2) signaling leading to uncontrolled ISG production (USP18 [] and ISG15 []); (6) proteasomal dysfunction leading to increased interferon signaling through an unknown mechanism (PSMA3, PSMB4, and PSMB8 []; we do not include the so-far single-published mutations in PSMB9 and POMP); and (7) loss-of-function mutations in TRAP/ACP5 (; ) and C1q (; ) where we consider the mechanisms leading to type I interferon signaling are yet to be fully clarified (we do not include mutations in other molecules of the complement pathway as a clear demonstration of enhanced interferon signaling has not been established).
